Nkx2-1 (MGI:MGI:108067)
GO-CAM causal activity model. Organism: Mus musculus.

Annotated activities:
- Nkx2-1 has DNA binding [GO_REF:0000008]
- Nkx2-1 has DNA-binding transcription factor activity [PMID 17164424]
- Nkx2-1 has DNA-binding transcription factor activity; input Wnt7b [PMID 11914369]
- Nkx2-1 has DNA-binding transcription factor activity, RNA polymerase II-specific [PMID 7896788]
- Nkx2-1 has DNA-binding transcription factor activity, RNA polymerase II-specific; input Nes [PMID 18033672]
- Nkx2-1 has RNA polymerase II transcription regulatory region sequence-specific DNA binding [PMID 23143308]
- Nkx2-1 has intronic transcription regulatory region sequence-specific DNA binding [PMID 23143308]
- Nkx2-1 acts causally upstream of or within brain development (results in development of telencephalon) [PMID 12930780]
- Nkx2-1 acts causally upstream of or within positive regulation of transcription by RNA polymerase II (input Nes) [PMID 18033672]
- Nkx2-1 acts causally upstream of or within cerebral cortex GABAergic interneuron differentiation (occurs in cerebral cortex; results in acquisition of features of GABAergic neuron) [PMID 15028753, PMID 18786356]
- Nkx2-1 acts causally upstream of or within thyroid gland development [GO_REF:0000008]
- Nkx2-1 acts causally upstream of or within positive regulation of transcription by RNA polymerase II (input Scgb1a1) [PMID 17347682]
- Nkx2-1 acts causally upstream of or within positive regulation of transcription by RNA polymerase II (input Tg) [PMID 20160132]
- Nkx2-1 acts causally upstream of or within positive regulation of transcription by RNA polymerase II (input Sftpc) [PMID 14970209, PMID 16510470, PMID 16998587]
- Nkx2-1 acts causally upstream of or within positive regulation of transcription by RNA polymerase II (input Abca3) [PMID 16998587]
- Nkx2-1 acts causally upstream of or within pituitary gland development (results in development of Rathke's pouch) [PMID 9806931]
- Nkx2-1 acts causally upstream of or within positive regulation of transcription by RNA polymerase II (input Lhx6) [PMID 18339674]
- Nkx2-1 acts causally upstream of or within globus pallidus development (results in development of globus pallidus) [PMID 20181579]
- Nkx2-1 acts causally upstream of or within cerebral cortex GABAergic interneuron differentiation (occurs in telencephalon; results in acquisition of features of GABAergic neuron) [PMID 18786356]
- Nkx2-1 acts causally upstream of or within neuron fate commitment (results in commitment to interneuron) [PMID 18786356]
- Nkx2-1 acts causally upstream of or within cerebral cortex GABAergic interneuron differentiation (occurs in cerebral cortex; results in acquisition of features of somatostatin secreting cell) [PMID 15028753]
- Nkx2-1 acts causally upstream of or within brain development [PMID 8557195]
- Nkx2-1 acts causally upstream of or within thyroid gland development (results in development of thyroid gland) [PMID 16150900]
- Nkx2-1 acts causally upstream of or within pattern specification process (occurs in telencephalon) [PMID 12930780]
- Nkx2-1 acts causally upstream of or within positive regulation of transcription by RNA polymerase II (input Sox17) [PMID 17347682]
- Nkx2-1 acts causally upstream of or within thyroid gland development (results in development of thyroid gland follicle) [PMID 16601074]
- Nkx2-1 acts causally upstream of or within lung development [PMID 21350014]
- Nkx2-1 acts causally upstream of or within neuron migration (occurs in cerebral cortex; results in movement of CNS neuron (sensu Vertebrata)) [PMID 12902388]
- Nkx2-1 acts causally upstream of or within forebrain neuron differentiation (occurs in hippocampus; results in acquisition of features of GABAergic neuron) [PMID 11163262]
- Nkx2-1 acts causally upstream of or within animal organ morphogenesis [PMID 8557195]
- Nkx2-1 acts causally upstream of or within oligodendrocyte differentiation (occurs in telencephalon; results in acquisition of features of oligodendrocyte) [PMID 11493571]
- Nkx2-1 acts causally upstream of or within cerebral cortex GABAergic interneuron differentiation (occurs in cerebral cortex; results in acquisition of features of interneuron) [PMID 15028753, PMID 18786356]
- Nkx2-1 acts causally upstream of or within forebrain dorsal/ventral pattern formation [PMID 10393115]
- Nkx2-1 acts causally upstream of or within positive regulation of transcription by RNA polymerase II (input Dpp4) [PMID 17164424]
- Nkx2-1 acts causally upstream of or within regulation of transcription by RNA polymerase II [PMID 18632661]
- Nkx2-1 acts causally upstream of or within telencephalon cell migration (occurs in corpus striatum; results in movement of interneuron) [PMID 18786357]
- Nkx2-1 acts causally upstream of or within cerebral cortex neuron differentiation (occurs in cerebral cortex; results in acquisition of features of inhibitory interneuron) [PMID 18339674]
- Nkx2-1 acts causally upstream of or within axon guidance (occurs in telencephalon) [PMID 11830575]
- Nkx2-1 acts causally upstream of or within anatomical structure formation involved in morphogenesis (results in formation of anatomical entity trachea) [PMID 17522155]
- Nkx2-1 acts causally upstream of or within positive regulation of transcription by RNA polymerase II (input Foxj1) [PMID 17347682]
- Nkx2-1 acts causally upstream of or within positive regulation of transcription by RNA polymerase II (input Sftpb) [PMID 16510470, PMID 16998587]
- Nkx2-1 acts causally upstream of or within positive regulation of transcription by RNA polymerase II (input Sftpa1) [PMID 16510470, PMID 16998587, PMID 17347682, PMID 7896788]
- Nkx2-1 acts causally upstream of or within positive regulation of transcription by RNA polymerase II (input Hopx) [PMID 17409236]
- Nkx2-1 acts causally upstream of or within menarche [PMID 17182767]
- Nkx2-1 acts causally upstream of or within forebrain neuron fate commitment (occurs in cerebral cortex; results in commitment to inhibitory interneuron) [PMID 18339674]
- Nkx2-1 acts causally upstream of or within hippocampus development (results in development of hippocampus) [PMID 11163262]
- Nkx2-1 acts causally upstream of or within lung saccule development (results in development of lung) [PMID 17164424]
- Nkx2-1 acts causally upstream of or within locomotory behavior [PMID 11854318]
- Nkx2-1 acts causally upstream of or within negative regulation of transcription by RNA polymerase II [PMID 23143308]
- Nkx2-1 acts causally upstream of or within cerebral cortex cell migration (occurs in cerebral cortex; results in movement of interneuron) [PMID 18786357]
- Nkx2-1 acts causally upstream of or within regulation of DNA-templated transcription [PMID 11733512]
- Nkx2-1 acts causally upstream of or within developmental induction [PMID 9806931]
- Nkx2-1 acts causally upstream of or within telencephalon development (results in development of telencephalon) [PMID 18786356]
- Nkx2-1 acts causally upstream of or within axon guidance (occurs in hypothalamus) [PMID 11830575]
- Nkx2-1 acts causally upstream of or within type II pneumocyte differentiation (occurs in lung; results in acquisition of features of pulmonary alveolar epithelial cell) [PMID 17164424]
- Nkx2-1 acts causally upstream of or within neuron fate commitment [PMID 20181579]
- Nkx2-1 acts causally upstream of or within club cell differentiation (occurs in lung; results in acquisition of features of club cell) [PMID 17164424]
- Nkx2-1 acts causally upstream of or within pituitary gland development (results in development of infundibular recess of 3rd ventricle) [PMID 9806931]
- Nkx2-1 acts causally upstream of or within forebrain neuron differentiation (occurs in hippocampus; results in acquisition of features of somatostatin secreting cell) [PMID 11163262]
- Nkx2-1 acts causally upstream of or within phospholipid metabolic process (occurs in pulmonary alveolar epithelial cell; occurs in lung) [PMID 17164424]
- Nkx2-1 acts causally upstream of or within telencephalon cell migration (occurs in telencephalon) [PMID 20181579]
- Nkx2-1 acts causally upstream of or within Leydig cell differentiation (occurs in Leydig cell; results in acquisition of features of Leydig cell) [PMID 12399445]
- Nkx2-1 acts causally upstream of or within positive regulation of transcription by RNA polymerase II (input Scd1) [PMID 17164424]
- Nkx2-1 acts causally upstream of or within positive regulation of DNA-templated transcription (input Sftpc) [PMID 14970209]
- Nkx2-1 acts causally upstream of or within endoderm development [PMID 8557195]
- Nkx2-1 acts causally upstream of or within cerebral cortex GABAergic interneuron differentiation (occurs in telencephalon; results in acquisition of features of interneuron) [PMID 18786356]
- Nkx2-1 acts causally upstream of or within negative regulation of transcription by RNA polymerase II (input Nrp2) [PMID 18786357]
- Nkx2-1 acts causally upstream of or within positive regulation of transcription by RNA polymerase II [PMID 9214635]
- Nkx2-1 acts causally upstream of or within positive regulation of transcription by RNA polymerase II (input Ppp3r1) [PMID 16998587]
- Nkx2-1 has protein binding; input Arhgef3 [PMID 14970209]
- Nkx2-1 has protein binding; input Gata6 [PMID 11733512]
- Nkx2-1 has protein binding; input Cebpd [PMID 18632661]
- Nkx2-1 has protein binding; input Wwtr1 [PMID 14970209]
- Nkx2-1 has protein binding; input Cebpa [PMID 18632661]
- Nkx2-1 has sequence-specific DNA binding; input Wnt7b [PMID 11914369]
- Nkx2-1 has sequence-specific DNA binding [GO_REF:0000008]
- Nkx2-1 has sequence-specific DNA binding; input Sftpa1 [PMID 7896788]
- Nkx2-1 has transcription cis-regulatory region binding [PMID 18632661]
- Nkx2-1 has transcription factor binding [GO_REF:0000008]
Other statements:
- Nkx2-1 (located in nucleus (part of alveolus epithelium; part of epithelial cell of lung)) [PMID 16998587]
- Nkx2-1 (located in nucleus (part of diencephalon)) [PMID 8813084]
- Nkx2-1 (located in nucleus (part of endodermal cell; part of foregut diverticulum endoderm)) [PMID 15576401]
- Nkx2-1 (located in nucleus (part of epithelial cell of lung; part of bronchiole epithelium)) [PMID 16998587]
- Nkx2-1 (located in nucleus (part of epithelial cell; part of alveolus epithelium)) [PMID 8813084]
- Nkx2-1 (located in nucleus (part of epithelial cell; part of bronchiole epithelium)) [PMID 8813084]
- Nkx2-1 (located in nucleus (part of epithelial cell; part of main bronchus epithelium)) [PMID 8813084]
- Nkx2-1 (located in nucleus (part of epithelial cell; part of right lung epithelium)) [PMID 8813084]
- Nkx2-1 (located in nucleus (part of epithelial cell; part of right lung rudiment epithelium)) [PMID 17079460]
- Nkx2-1 (located in nucleus (part of epithelial cell; part of trachea epithelium)) [PMID 8813084]
- Nkx2-1 (located in nucleus (part of esophagus epithelium; part of columnar/cuboidal epithelial cell)) [PMID 17522155]
- Nkx2-1 (located in nucleus (part of future adenohypophysis)) [PMID 8813084]
- Nkx2-1 (located in nucleus (part of future neurohypophysis)) [PMID 8813084]
- Nkx2-1 (located in nucleus (part of globus pallidus)) [PMID 20181579]
- Nkx2-1 (located in nucleus (part of left lung epithelium; part of epithelial cell)) [PMID 8813084]
- Nkx2-1 (located in nucleus (part of left lung rudiment epithelium)) [PMID 11724907]
- Nkx2-1 (located in nucleus (part of left lung rudiment epithelium; part of epithelial cell)) [PMID 17079460]
- Nkx2-1 (located in nucleus (part of left lung rudiment epithelium; part of epithelial cell)) [PMID 8813084]
- Nkx2-1 (located in nucleus (part of right lung rudiment epithelium; part of epithelial cell)) [PMID 8813084]
- Nkx2-1 (located in nucleus (part of thyroid gland follicle)) [PMID 16601074]
- Nkx2-1 (located in nucleus (part of thyroid gland follicle)) [PMID 19010321]
- Nkx2-1 (located in nucleus (part of thyroid gland)) [PMID 19010321]
- Nkx2-1 (located in nucleus (part of thyroid gland)) [PMID 8813084]
- Nkx2-1 (located in nucleus (part of trachea epithelium; part of epithelial cell)) [PMID 17079460]
- Nkx2-1 (located in nucleus) [GO_REF:0000008]
- Nkx2-1 (located in nucleus) [PMID 28811219]
- Nkx2-1 (part of transcription regulator complex) [PMID 11733512]